MNXR152496: UDP-alpha-D-glucose:pelargonidin-3-O-glucoside 2''-O-glucosyltransferase

Reaction: UDP + pelargonidin 3-O-sophoroside = UDP-alpha-D-glucose + pelargonidin 3-O-beta-D-glucoside
Mass and charge balanced.
Compounds:
- UDP (MNXM1102128; chebi:58223), C9H11N2O12P2, charge -3, SMILES O=C1C=CN([C@@H]2O[C@H](COP(=O)([O-])OP(=O)([O-])[O-])[C@@H](O)[C@H]2O)C(=O)N1
- pelargonidin 3-O-sophoroside (MNXM732304; chebi:134007), C27H31O15, charge 1, SMILES OC[C@H]1O[C@@H](O[C@H]2[C@H](OC3=CC4=C(C=C(O)C=C4O)[O+]=C3C3=CC=C(O)C=C3)O[C@H](CO)[C@@H](O)[C@@H]2O)[C@H](O)[C@@H](O)[C@@H]1O
- UDP-alpha-D-glucose (MNXM1364019; chebi:58885), C15H22N2O17P2, charge -2, SMILES O=C1C=CN([C@@H]2O[C@H](COP(=O)([O-])OP(=O)([O-])O[C@H]3O[C@H](CO)[C@@H](O)[C@H](O)[C@H]3O)[C@@H](O)[C@H]2O)C(=O)N1
- pelargonidin 3-O-beta-D-glucoside (MNXM1368463; chebi:144778), C21H20O10, charge 0, SMILES [O-]C1=C2C=C(O[C@@H]3O[C@H](CO)[C@@H](O)[C@H](O)[C@H]3O)C(C3=CC=C(O)C=C3)=[O+]C2=CC(O)=C1
EC numbers: 2.4.1; 2.4.1.297 (anthocyanidin 3-O-glucoside 2''-O-glucosyltransferase)

The same reaction in each source database:
- KEGG R07877 (UDP-alpha-D-glucose:pelargonidin-3-O-glucoside 2''-O-glucosyltransferase): Pelargonidin 3-O-glucoside + UDP-glucose <=> Pelargonidin 3-O-sophoroside + UDP
- MetaCyc RXN-8177: UDP-alpha-D-glucose + pelargonidin-3-O-beta-D-glucoside => pelargonidin 3-O-sophoroside + UDP + H+
